Puromycin
Mus musculus, Comparative Toxicogenomics Database, MeSH D011691

Puromycin results in increased activity of protein:
- Casp3, Casp9 (PMID 14502240)

Puromycin results in decreased expression of mRNA:
- Cd2ap, Cdh3 (PMID 15673299)

Puromycin affects the localization of protein:
- Ctnnb1 (PMID 15673299)

Interactions in context:
- Puromycin inhibits the reaction [Tetrachlorodibenzodioxin results in increased degradation of AHR protein] (PMID 10777561)
- Puromycin promotes the reaction [Tetrachlorodibenzodioxin results in increased expression of CYP1A1 mRNA] (PMID 2985607)
- Puromycin inhibits the reaction [Dexamethasone affects the localization of NR3C1 protein] (PMID 21569845)
- [Puromycin co-treated with PTGS2 protein] results in increased expression of PTGER4 mRNA (PMID 19643929)
- [Puromycin co-treated with PTGS2 protein] results in increased expression of PTGER4 protein (PMID 19643929)
- [Puromycin co-treated with PTGS2 protein] results in increased expression of TBXA2R mRNA (PMID 19643929)
- [Puromycin co-treated with PTGS2 protein] results in increased expression of TBXA2R protein (PMID 19643929)
- Puromycin promotes the reaction [Tetrachlorodibenzodioxin results in increased expression of TIPARP mRNA] (PMID 12147270)

Effects on cell and tissue processes:
- Puromycin inhibits the reaction [Dexamethasone results in increased apoptotic process], in Thymus Gland, Hematopoietic Stem Cells (PMID 21569845)
- Puromycin results in increased apoptotic process, in Osteoclasts (PMID 14502240)
- Puromycin inhibits the reaction [INS protein results in increased establishment of protein localization to plasma membrane], in 3T3-L1 Cells (PMID 30591588)
- Puromycin inhibits the reaction [[INS protein results in increased establishment of protein localization to plasma membrane] which affects the localization of SLC2A4 protein], in 3T3-L1 Cells (PMID 30591588)
